SPARC-mediated regulation of and coupling to the TGFB signaling system
SPARC Inhibits Epithelial Cell Proliferation in Part through Stimulation of the Transforming Growth Factor-β–Signaling System. Barbara J. Schiemann, et al. Mol Biol Cell. 2003 Oct;14(10):3977-3988. PMC206993, Figure 9

Schematic of SPARC-mediated regulation of and coupling to the TGF-β signaling system. Inset, long-term TGF-β treatment of Mv1Lu cells stimulates their synthesis of SPARC transcript and protein. Conversely, long-term SPARC treatment induces Mv1Lu cells to produce and secrete TGF-β1, presumably leading to enhanced autocrine TGF-β signaling. Dysregulation of this regulatory loop may exacerbate the development and progression of diseases characterized by alterations in tissue remodeling and repair, including cancer. Newly synthesized SPARC is also endowed with the potential to regulate short-term TGF-β signaling. Although it is unknown whether SPARC acts directly on TGF-β (i.e., activation of latent TGF-β complexes; dashed arrow) or its receptors (dashed arrow), these molecules are in fact necessary and required for SPARC to stimulate the TGF-β signaling system. Activation of TGF-β receptors by SPARC stimulates TGF-β–regulated Smads, which translocate into the nucleus to induce or repress TGF-β–responsive genes, ultimately leading to epithelial cell growth arrest. The ability of SPARC to couple to TGF-β signaling is mediated via its EC domain. Alternatively, cells resistant to TGF-β (i.e., loss of TGF-β receptors or Smad inactivation) remain competent to partial growth arrest by SPARC, a response that is not recapitulated by SPARC-EC. Activation of this unknown pathway likely inhibits the expression and activities of cell cycle components (e.g., cyclin A, Rb-like p107, CDK2, and Rb). Although the contribution of TGF-β signaling to regulation of this unknown SPARC pathway remains to be defined (dashed arrow), both systems cooperate to maximally inhibit epithelial cell proliferation by SPARC.

Automatic matches of the figure's words to Homo sapiens gene names (unchecked): SPARC, SMAD2, SMAD3, CDK2
